Regulog: yybP-ykoY - Mycobacteriaceae
Species: Mycobacteriaceae
Database: RegPrecise 3
Regulator family: RF00080
Regulator type: RNA regulatory element
Genomes: Mycobacterium tuberculosis H37Rv (1 genes); Mycobacterium sp. JLS (2 genes); Mycobacterium marinum M (1 genes); Mycobacterium smegmatis str. MC2 155 (2 genes); Mycobacterium flavescens PYR-GCK (2 genes); Mycobacterium vanbaalenii PYR-1 (4 genes); Mycobacterium abscessus ATCC 19977 (1 genes)

Regulated gene orthologs, most conserved first:
- COG2119 (Possible transmambrane protein): 6 of 7 genomes (Rv3848, Mjls_5425, MMAR_5398, MSMEG_5329, Mflv_2016, Mvan_4708)
- ykoY (Membrane protein TerC, possibly involved in tellurium resistance): 5 of 7 genomes (Mjls_5171, MSMEG_6136, Mflv_1405, Mvan_5385, MAB_0511c)
- Mvan_0329 (Hypothetical protein): 1 of 7 genomes (Mvan_0329)
- ykoY2 (Membrane protein TerC, possibly involved in tellurium resistance): 1 of 7 genomes (Mvan_0331)
